fusarubinaldehyde (cpd33495) in ModelSEED biochemistry

formula C15H14O5, charge 0, mass 274.273; SMILES COc1cc(O)c2c(O)c(C=O)c(CC(C)=O)cc2c1; InChIKey AJICSHZRFRJBNP-UHFFFAOYSA-N

MetaCyc CPD-18183

Formed in:
- S-Adenosyl-L-methionine + 3-acetonyl-1,6,8-trihydroxy-2-naphthaldehyde <=> S-Adenosyl-homocysteine + H+ + fusarubinaldehyde (rxn43785)
Consumed in:
- S-Adenosyl-L-methionine + fusarubinaldehyde <=> S-Adenosyl-homocysteine + H+ + 8-O-methylfusarubinaldehyde (rxn42274)